Compound: Tubulysin B
KEGG compound C15703

Properties:
  Formula: C42H63N5O10S
  Exact mass: 829.4296
  Mol weight: 830.0421
  Sequence: 0 Pip  1 Ile  2 Val  3 Mao  4 Cys  5 Tyr  6 Mtn
  Type: PKNRP
  Organism: Angiococcus disciformis
  Gene: 0 TubB [UP:Q5ZPB0]; 1-2 TubC [UP:Q5ZPA9]; 3-4 TubD [UP:Q5ZPA8]; 5 TubE [UP:Q5ZPA7]; 6 TubF [UP:Q5ZPA6]

Comment:
  0 Pip is modified by N-methyl. (i.e. N-Methyl-L-pipecolic acid)

Cross-references:
  PubChem: 47205029
  ChEBI: 80035
  KNApSAcK: C00015654
  NIKKAJI: J1.435.029B
